Htd2 (MGI:MGI:6755648)
Organism: Mus musculus
Type: Gene Ontology causal activity model
Gene products: Htd2

Steps, upstream to downstream:
1. activity of Htd2 [PMID 33774475]
   is causally upstream of or within step 2 (protein lipoylation) [PMID 33774475]

2. protein lipoylation
Other statements:
- Htd2 (located in mitochondrion (part of adipocyte)) [PMID 33774475]